Relations of Homo sapiens KRBOX5P1 in Comparative Toxicogenomics Database, through Pathway Commons

KRBOX5P1 is affected by silicon dioxide [PMID 34973136].